Reaction catalysed:
- butan-1-ol + 2 Fe(III)-[cytochrome c] = butanal + 2 Fe(II)-[cytochrome c] + 2 H(+)
Rhea reactions: butan-1-ol + 2 Fe(III)-[cytochrome c] = butanal + 2 Fe(II)-[cytochrome c] + 2 H(+) (RHEA:43432)
Cofactors recorded on its proteins: pyrroloquinoline quinone (1), Ca(2+) (1), heme c (1)

Swiss-Prot proteins (1 in 1 organisms):
- Thauera butanivorans (strain ATCC 43655 / DSM 2080 / JCM 20651 / CCUG 51053 / NBRC 103042 / IAM 12574 / Bu B1211) (Pseudomonas butanovora): bdh (Q9AF95)

This is EC 1.1.2.9, 1-butanol dehydrogenase (cytochrome c).
Other names: BDH
Class: Oxidoreductases (EC 1.-.-.-) > Acting on the CH-OH group of donors (EC 1.1.-.-) > With a cytochrome as acceptor (EC 1.1.2.-)
Comments:
- This periplasmic quinoprotein alcohol dehydrogenase, characterized from the bacterium Thauera butanivorans, is involved in butane degradation.
- It contains both pyrroloquinoline quinone (PQQ) and heme c cofactors. cf. EC 1.1.5.11.
